HLA-DRA: pathway-derived functional interactions
Reactome functional interaction network. Organism: Homo sapiens.

HLA-DRA acts on [activation, catalysis, inhibition] PTPN11.
HLA-DRA acts on [activation, catalysis] GRAP2, LAT, LCP2, PRKCQ.
HLA-DRA acts on [activation, same complex, shared input] CBL.
HLA-DRA acts on [activation, same reaction] ITK.
HLA-DRA acts on [activation] DBNL, FYB1, MAP4K1, SHC1, VAV1.
HLA-DRA acts on [catalysis, same complex, shared input] ZAP70.
HLA-DRA acts on [catalysis] PLCG1.
HLA-DRA acts on and is acted on by [activation, catalysis] CSK, PAG1, PTPN6.
HLA-DRA acts on and is acted on by [activation, same reaction] CD28, CD80, CD86.
HLA-DRA acts on and is acted on by [catalysis, same complex, shared input] CD247, CD3D, CD3E, CD3G, CD4, HLA-DPB1, HLA-DQB1, HLA-DQB2, HLA-DRB1, HLA-DRB3, HLA-DRB4, HLA-DRB5, LCK, TRAC, TRAV19, TRAV29DV5, TRAV8-4, TRBC1, TRBV12-3, TRBV7-9.
HLA-DRA acts on and is acted on by [catalysis, shared input] HLA-DPA1, HLA-DQA1, HLA-DQA2.
HLA-DRA is acted on by [activation] GNB1, GNG2.
HLA-DRA is acted on by [catalysis, same complex, shared input] DNM2.
HLA-DRA is acted on by [catalysis] CD274, CTSD, CTSF, CTSL, CTSS, CTSV, LGMN, PDCD1, PDCD1LG2, PTPN22.
HLA-DRA is acted on by [expression control] CREB1, FOS, POU2F2.
HLA-DRA is functionally linked, without direction, to [activation, catalysis, inhibition] PTPRC.
HLA-DRA is functionally linked, without direction, to [catalysis, inhibition] PTPRJ.
HLA-DRA is functionally linked, without direction, to [same complex, same reaction, shared input] FYN, JAK2.
HLA-DRA is functionally linked, without direction, to [same complex, shared input] AP1B1, AP1G1, AP1M1, AP1M2, AP1S1, AP1S2, AP1S3, AP2A1, AP2A2, AP2B1, AP2M1, AP2S1, ARF1, CANX, CD74, CLTA, CLTC, HLA-DMA, HLA-DMB, HLA-DOA, HLA-DOB, LAG3, SAR1B, SEC13, SEC23A, SEC24A, SEC24B, SEC24C, SEC24D, SEC31A, SH3BP2, SH3GL2, SLA2, TRAV3, TRB.
HLA-DRA is functionally linked, without direction, to [same reaction] IL12A, IL12B, IL12RB1, IL12RB2, STAT4, TBX21, TYK2.
HLA-DRA is functionally linked, without direction, to [shared input] ACTR10, ACTR1A, ACTR1B, CAPZA1, CAPZA2, CAPZA3, CAPZB, CENPE, DCTN1, DCTN2, DCTN3, DCTN4, DCTN5, DCTN6, DYNC1H1, DYNC1I1, DYNC1I2, DYNC1LI1, DYNC1LI2, DYNLL1, DYNLL2, KIF11, KIF15, KIF18A, KIF22, KIF23, KIF26A, KIF2A, KIF2B, KIF2C, KIF3A, KIF3B, KIF3C, KIF4A, KIF4B, KIF5A, KIFAP3, KLC1, KLC2, OSBPL1A, RAB7A, RACGAP1, RILP, SPTBN2.
HLA-DRA is inhibited by (-) [inhibition] CD101, GNAI1, GNAI2, GNAI3, GNAO1, GNAZ, RGS1.